1-(4-ethynylphenyl)-4-propyl-2,6,7-trioxabicyclo(2.2.2)octane
Drosophila melanogaster, Comparative Toxicogenomics Database, MeSH C091518

1-(4-ethynylphenyl)-4-propyl-2,6,7-trioxabicyclo(2.2.2)octane binds to protein:
- Rdl (PMID 7885191)

Interactions in context:
- 12-ketoendrin inhibits the reaction [1-(4-ethynylphenyl)-4-propyl-2,6,7-trioxabicyclo(2.2.2)octane binds to RDL protein] (PMID 7885191)
- 1-(4-ethynylphenyl)-4-propyl-2,6,7-trioxabicyclo(2.2.2)octane inhibits the reaction [gamma-Aminobutyric Acid results in increased activity of RDL protein] (PMID 9014156)
- avermectin inhibits the reaction [1-(4-ethynylphenyl)-4-propyl-2,6,7-trioxabicyclo(2.2.2)octane binds to RDL protein] (PMID 7885191)
- Dieldrin inhibits the reaction [1-(4-ethynylphenyl)-4-propyl-2,6,7-trioxabicyclo(2.2.2)octane binds to RDL protein] (PMID 7885191)
- dithiane inhibits the reaction [1-(4-ethynylphenyl)-4-propyl-2,6,7-trioxabicyclo(2.2.2)octane binds to RDL protein] (PMID 7885191)
- Endosulfan inhibits the reaction [1-(4-ethynylphenyl)-4-propyl-2,6,7-trioxabicyclo(2.2.2)octane binds to RDL protein] (PMID 7885191)
- fipronil inhibits the reaction [1-(4-ethynylphenyl)-4-propyl-2,6,7-trioxabicyclo(2.2.2)octane binds to RDL protein] (PMID 7885191)
- gamma-Aminobutyric Acid inhibits the reaction [1-(4-ethynylphenyl)-4-propyl-2,6,7-trioxabicyclo(2.2.2)octane binds to RDL protein] (PMID 7885191)
- Hexachlorocyclohexane inhibits the reaction [1-(4-ethynylphenyl)-4-propyl-2,6,7-trioxabicyclo(2.2.2)octane binds to RDL protein] (PMID 7885191)
- moxidectin inhibits the reaction [1-(4-ethynylphenyl)-4-propyl-2,6,7-trioxabicyclo(2.2.2)octane binds to RDL protein] (PMID 7885191)
- Muscimol inhibits the reaction [1-(4-ethynylphenyl)-4-propyl-2,6,7-trioxabicyclo(2.2.2)octane binds to RDL protein] (PMID 7885191)
- picrotoxinin inhibits the reaction [1-(4-ethynylphenyl)-4-propyl-2,6,7-trioxabicyclo(2.2.2)octane binds to RDL protein] (PMID 7885191)
